MNXR156906: Exchange of LysValTrp

Reaction: Lysyl-Valyl-Tryptophan (MNXM744790) [side 1] = Lysyl-Valyl-Tryptophan (MNXM744790) [side 2]
Mass and charge balanced. Transport between compartments.
Compounds:
- Lysyl-Valyl-Tryptophan (MNXM744790; biggM:lysvaltrp), C22H34N5O4, charge 1, SMILES CC(C)[C@H](NC(=O)[C@H](N)CCCC[NH3+])C(=O)N[C@H](CC1=CNC2=C1C=CC=C2)C(=O)O

The same reaction in each source database:
- BiGG EX_lysvaltrp_e (Exchange of LysValTrp): Lysyl-Valyl-Tryptophan [model boundary] = Lysyl-Valyl-Tryptophan [extracellular]
